Pathway figure: Endoplasmic reticulum stress-mediated pathways to both apoptosis and autophagy: Significance for melanoma treatment
Paper: Endoplasmic reticulum stress-mediated pathways to both apoptosis and autophagy: Significance for melanoma treatment. Mohamed Hassan, et al. World J Exp Med. 2015 Nov 20;5(4):206-217. PMC4655250, F2
Automatic matches of the figure's words to Homo sapiens gene names (unchecked): MC1R, PTEN, BRAF, ATF3, MITF, ATF4, MTOR

Caption: Proposed models for the mechanistic role of endoplasmic reticulum stress in the modulation of the anti-tumor efficiency of vemurafenib, dabrafenib and trametenib in melanoma patients harboring activating neuroblastoma RAS viral (v-ras) oncogene homolog or rapidly accelerated fibrosarcoma murine sarcoma viral (v-raf) oncogene homolog B mutations. The main function of MC1R, TRK on melanoma cell is to transmit extracellular signaling that is essential for the activation of RAS-RAF-MEK-ERK and PI3K-AKT-mTOR pathways to mediate various cellular functions including melanoma initiation, progression and resistance. Thus, the exposure of melanoma (BRAFmt and NRASmt) cells to either Vemurafenib, Dabrafenib or Trametenib, respectively, results in inhibition of MC1R, cKIT and TRK-mediated activation of RAS-RAF-MEK-ERK and PI3K-AKT-mTOR pathways. As consequence the inhibition of RAS-RAF-MEK-ERK and PI3K-AKT-mTOR pathways results in the execution melanoma cell death via mechanism-mediated by ER stress-dependent pathways including PERK-eIF2α-ATF4-ATF3-CHOP-Bim pathway. NRAS: Neuroblastoma Rat Sarcoma viral (v-ras) oncogene homolog; BRAF: Rapidly Accelerated Fibrosarcoma murine sarcoma viral (v-raf) oncogene homolog B; MC1R: Melanocortin 1 receptor; TRK: CKIT and receptor tyrosine kinase; PI3K: Phosphatidylinositol-4,5-bisphosphate 3-kinase; AKT: Protein kinase B.
